N-oleoyldopamine
Danio rerio, Comparative Toxicogenomics Database, MeSH C488796

Effects on cell and tissue processes:
- [[Polypropylenes results in increased abundance of Microplastics] which affects metabolic process] which results in increased abundance of N-oleoyldopamine, in Intestines (PMID 39288879)
- [[Polyvinyl Chloride results in increased abundance of Microplastics] which affects metabolic process] which results in increased abundance of N-oleoyldopamine, in Intestines (PMID 39288879)
